EC 5.4.99.5: chorismate mutase (BRENDA) (part 4 of 6)
Reaction: chorismate = prephenate

Protein in Saccharomyces cerevisiae: studied in [Ball 1986, Xue 1994b, Sträter 1997, Schnappauf 1998, Sträter 1996, Krappmann 1999, Winston 2022]; Thr226Ile mutant [Xue 1994a]; ARO7 (P32178) [Krappmann 2000, Kong 2006]
Natural substrates and products in Saccharomyces cerevisiae: Chorismate -> Prephenate (biosynthesis of aromatic amino acids) [Krappmann 2000]; Chorismate -> Prephenate (enzyme of the first branch point of aromatic amino acid biosynthesis) [Krappmann 1999]; Chorismate -> Prephenate [Kong 2006]
Substrates and products in Saccharomyces cerevisiae: Chorismate -> Prephenate [Ball 1986, Xue 1994a, Xue 1994b, Sträter 1997, Schnappauf 1998, Sträter 1996, Krappmann 2000, Krappmann 1999]; Chorismate <=> Prephenate [Winston 2022]
Activators (+) in Saccharomyces cerevisiae: L-Trp (wild-type enzyme, mutant enzyme Ile225Thr/Thr226Ile and enzymes with mutations at Tyr234 are activated. No activation of mutant enzyme Thr226Ile) [Schnappauf 1998]; tryptophan (heterotrophic positive effector) [Krappmann 2000]; tryptophan (conformational transitions in yeast chorismate mutase is important for allosteric regulation) [Winston 2022]
Inhibitors (-) in Saccharomyces cerevisiae: endo-Oxabicylic transition state analogue inhibitor [Sträter 1997]; L-Tyr (wild-type enzyme is inhibited. Mutant enzymes with amino acid exchange at Thr234, especially Tyr234Phe, mutant enzyme Ile225Thr and Ile225Thr/Thr226Ile are insensitive) [Schnappauf 1998]; tyrosine (heterotrophic feedback inhibitor) [Krappmann 2000]; tyrosine (conformational transitions in yeast chorismate mutase is important for allosteric regulation) [Winston 2022]
KM in Saccharomyces cerevisiae: 0.4 mM for chorismate (chorismate, mutant enzyme Thr226Ile, activated by 0.01 mM Trp) [Schnappauf 1998]; 0.4 mM for chorismate (wild-type enzyme, activated by 0.01 mM Trp) [Schnappauf 1998]; 0.7 mM for chorismate (mutant enzyme Tyr234Phe, activated by 0.01 mM Trp) [Schnappauf 1998]; 0.8 mM for chorismate (mutant enzyme Tyr234Ala, activated by 0.01 mM Trp) [Schnappauf 1998]; 1.3 mM for chorismate (mutant enzyme Tyr234Ser, activated by 0.01 mM Trp) [Schnappauf 1998]; 1.5 mM for chorismate (mutant enzyme Ile225Thr/Thr226Ile, activated by 0.01 mM Trp) [Schnappauf 1998]; 1.6 mM for chorismate (mutant enzyme Glu23Asp, activated by 0.01 mM Trp) [Schnappauf 1998]; 5.2 mM for chorismate (mutant enzyme Glu23Ala, activated by 0.01 mM Trp) [Schnappauf 1998]; 6 mM for chorismate (mutant enzyme Glu23Gln, activated by 0.01 mM Trp) [Schnappauf 1998]; 6.3 mM for chorismate (mutant enzyme Tyr234Glu, activated by 0.01 mM Trp) [Schnappauf 1998]
kcat in Saccharomyces cerevisiae: 14 s-1 for chorismate (mutant enzyme Glu23Ala, activated by 0.01 mM Trp) [Schnappauf 1998]; 44 s-1 for chorismate (mutant enzyme Tyr234Glu, activated by 0.01 mM Trp) [Schnappauf 1998]; 74 s-1 for chorismate (mutant enzyme Tyr234Ser, activated by 0.01 mM Trp) [Schnappauf 1998]; 171 s-1 for chorismate (mutant enzyme Glu23Gln, activated by 0.01 mM Trp) [Schnappauf 1998]; 252 s-1 for chorismate (mutant enzyme Tyr234Ala, activated by 0.01 mM Trp) [Schnappauf 1998]; 351 s-1 for chorismate (mutant enzyme Thr226Ile, activated by 0.01 mM Trp) [Schnappauf 1998]; 361 s-1 for chorismate (wild-type enzyme, activated by 0.01 mM Trp) [Schnappauf 1998]; 535 s-1 for chorismate (mutant enzyme Ile225Thr/Thr226Ile, activated by 0.01 mM Trp) [Schnappauf 1998]; 565 s-1 for chorismate (mutant enzyme Tyr234Phe, activated by 0.01 mM Trp) [Schnappauf 1998]; 625 s-1 for chorismate (mutant enzyme Glu23Asp, activated by 0.01 mM Trp) [Schnappauf 1998]
Specific activity in Saccharomyces cerevisiae: 1200 µmol/min/mg (0.1 mM tyrosine, wild-type) [Krappmann 1999]; 3300 µmol/min/mg (0.1 mM tyrosine, mutant T226D) [Krappmann 1999]; 3700 µmol/min/mg (unliganded, mutant T226D) [Krappmann 1999]; 4800 µmol/min/mg (unliganded, wild-type) [Krappmann 1999]; 11100 µmol/min/mg (0.5 mM tryptophan, mutant T226D) [Krappmann 1999]; 20600 µmol/min/mg (unliganded, mutant T226I) [Krappmann 1999]; 21700 µmol/min/mg (0.1 mM tyrosine, mutant T226I) [Krappmann 1999]; 26400 µmol/min/mg (0.5 mM tryptophan, mutant T226I) [Krappmann 1999]; 40200 µmol/min/mg (0.5 mM tryptophan, wild-type) [Krappmann 1999]
Function in Saccharomyces cerevisiae: physiological function (key enzyme in the biosynthesis of aromatic amino acids) [Winston 2022]
Variants in Saccharomyces cerevisiae: T226I (mutant Thr226Ile) [Xue 1994a, Sträter 1997]; I225T (mutant enzyme Ile225Thr is activated by Trp, but is insensitive to Tyr) [Schnappauf 1998]; Y234F (enzymes with mutations of Tyr234, especially Tyr234Phe are unresponsive to Tyr but are activated by Trp) [Schnappauf 1998]; T226D (reduced regulatory range through tyrosine and tryptophan than wild-type enzyme) [Krappmann 1999]; T226I (reduced regulatory range through tyrosine and tryptophan than wild-type enzyme) [Krappmann 1999]; E23D (abolishes the substrate-induced homotrophic effect, but retains the effector-induced heterotrophic effecs, the coupling between helix 11 and helix 12 is weakened) [Kong 2006]; N139L/R156L (increase in global flexibility) [Kong 2006]
Temperature optimum in Saccharomyces cerevisiae: 38 °C (decrease in turnover at temperatures higher than 38°C) [Krappmann 2000]
Crystal structure in Saccharomyces cerevisiae: Thr226Ile mutant enzyme [Xue 1994b]; crystal structure of wild-type enzyme cocrystallized with Trp and an endo-exabicyclic transition state analogue inhibitor, of wild-type enzyme cocrystallized with Tyr and the endo-oxabicyclic transition state analogue inhibitor and of the Thr226Ser mutant enzyme in complex with Trp [Sträter 1997]; crystal structure of the T state of the allosteric enzyme and comparison with the R state [Sträter 1996]
Names used in Saccharomyces cerevisiae: chorismate mutase [Krappmann 2000, Krappmann 1999, Kong 2006]; YCM [Kong 2006]

Protein in Methanocaldococcus jannaschii: studied in [MacBeath 1998, Woycechowsky 2008, Vamvaca 2008, Roca 2008, Mueller 2010]
Natural substrates and products in Methanocaldococcus jannaschii: Chorismate -> Prephenate (biosynthesis of aromatic amino acids) [MacBeath 1998]
Substrates and products in Methanocaldococcus jannaschii: Chorismate -> Prephenate [MacBeath 1998, Woycechowsky 2008, Vamvaca 2008, Roca 2008, Mueller 2010]
Inhibitors (-) in Methanocaldococcus jannaschii: prephenate [Vamvaca 2008]
Ki in Methanocaldococcus jannaschii: 0.07 mM for prephenate (dimeric chorismate mutase, at 20°C) [Vamvaca 2008]; 0.17 mM for prephenate (monomeric chorismate mutase, at 20°C) [Vamvaca 2008]
KM in Methanocaldococcus jannaschii: 0.041 mM for chorismate (30°C) [MacBeath 1998]; 0.03 mM for chorismate (mutant enzyme V35A, in PBS buffer (pH 7.5) at 20°C) [Woycechowsky 2008]; 0.054 mM for chorismate (wild type enzyme, in PBS buffer (pH 7.5) at 20°C) [Woycechowsky 2008]; 0.059 mM for chorismate (mutant enzyme D48G, in PBS buffer (pH 7.5) at 20°C) [Woycechowsky 2008]; 0.073 mM for chorismate (mutant enzyme F77W, in PBS buffer (pH 7.5) at 20°C) [Woycechowsky 2008]; 1.2 mM for chorismate (mutant enzyme Q88N, in PBS buffer (pH 7.5) at 20°C) [Woycechowsky 2008]; 1.3 mM for chorismate (mutant enzyme R51Q, in PBS buffer (pH 7.5) at 20°C) [Woycechowsky 2008]
kcat in Methanocaldococcus jannaschii: 5.7 s-1 for chorismate (30°C) [MacBeath 1998]; 0.042 s-1 for chorismate (mutant enzyme Q88N, in PBS buffer (pH 7.5) at 20°C) [Woycechowsky 2008]; 0.41 s-1 for chorismate (mutant enzyme F77W, in PBS buffer (pH 7.5) at 20°C) [Woycechowsky 2008]; 0.5 s-1 for chorismate (mutant enzyme V35A, in PBS buffer (pH 7.5) at 20°C) [Woycechowsky 2008]; 1.3 s-1 for chorismate (mutant enzyme D48G, in PBS buffer (pH 7.5) at 20°C) [Woycechowsky 2008]; 2.6 s-1 for chorismate (mutant enzyme R51Q, in PBS buffer (pH 7.5) at 20°C) [Woycechowsky 2008]; 3 s-1 for chorismate (wild type enzyme, in PBS buffer (pH 7.5) at 20°C) [Woycechowsky 2008]
Variants in Methanocaldococcus jannaschii: D48G (the mutation causes kcat/Km to decrease by 3 fold) [Woycechowsky 2008]; F77W (mutant exhibits decreased activity compared to the wild type enzyme) [Woycechowsky 2008]; Q88N (mutant exhibits decreased activity compared to the wild type enzyme) [Woycechowsky 2008]; R51Q (mutant exhibits decreased activity compared to the wild type enzyme) [Woycechowsky 2008]; V35A (mutant exhibits decreased activity compared to the wild type enzyme) [Woycechowsky 2008]
Subunits in Methanocaldococcus jannaschii: homodimer (alpha2, 2 * 12843-12848, deduced from amino acid sequence, ESI-MS, MALDI-MS) [MacBeath 1998]; dimer [Woycechowsky 2008]; dimer (the dimeric chorismate mutase is a thermostable and conventionally folded enzyme, X-ray chrystallography) [Vamvaca 2008]; monomer (monomeric chorismate mutase combines high catalytic activity with the characteristics of a molten globule, X-ray crystallography) [Vamvaca 2008]; homodimer (native enzyme) [Roca 2008]; monomer (provides essentially the same catalytic power as the native enzyme, behaves like a molten globule (an ensemble of poorly packed and rapidly interconverting conformers)) [Roca 2008]; heterodimer (x-ray crystallography) [Mueller 2010]
Molecular weight in Methanocaldococcus jannaschii: 29390 Da (gel filtration) [MacBeath 1998]
pH range in Methanocaldococcus jannaschii: 5-9 [MacBeath 1998]
Thermal stability in Methanocaldococcus jannaschii: 88 °C (midpoint of unfolding transitions) [MacBeath 1998]
Cloning in Methanocaldococcus jannaschii: expression in Escherichia coli [MacBeath 1998]; expressed in Escherichia coli KA13 cells [Woycechowsky 2008]; expressed in Escherichia coli [Vamvaca 2008, Roca 2008]; expressed in Escherichia coli strain KA13 [Mueller 2010]
Purification in Methanocaldococcus jannaschii: Ni2+ affinity column chromatography and gel filtration [Woycechowsky 2008]; Ni-NTA column chromatography [Mueller 2010]
Renaturation in Methanocaldococcus jannaschii: refolding after treatment with guanidinium chloride [MacBeath 1998]
Names used in Methanocaldococcus jannaschii: chorismate mutase [MacBeath 1998]; MjCM [MacBeath 1998]

Protein in Ruta graveolens: 2 isoenzymes: CM1 and CM2 [Hertel 1991]
Substrates and products in Ruta graveolens: Chorismate -> Prephenate [Hertel 1991]
Activators (+) in Ruta graveolens: L-Trp (enzyme form CM1 is activated) [Hertel 1991]; L-Trp (enzyme form CM2 is unaffected) [Hertel 1991]
Inhibitors (-) in Ruta graveolens: 4-Methyl-DL-Trp (enzyme form CM1 is inhibited, enzyme form CM2 not) [Hertel 1991]; 6-Methyl-DL-Trp (enzyme form CM1 is inhibited, enzyme form CM2 not) [Hertel 1991]; Ba2+ [Hertel 1991]; Co2+ [Hertel 1991]; Cu2+ (strong) [Hertel 1991]; DL-3-fluoro-Phe (enzyme form CM1 is inhibited, enzyme form CM2 not) [Hertel 1991]; DL-5-Fluoro-Trp (enzyme form CM1 is inhibited, enzyme form CM2 not) [Hertel 1991]; DL-5-hydroxy-Trp (enzyme form CM1 is inhibited, enzyme form CM2 not) [Hertel 1991]; Fe2+ [Hertel 1991]; Hg2+ (HgCl2) [Hertel 1991]; L-Phe (enzyme form CM1 is inhibited; Trp reverses inhibition) [Hertel 1991]; L-Tyr (enzyme form CM1 is inhibited; enzyme form CM2 is not inhibited; Trp reverses inhibition) [Hertel 1991]; Mn2+ [Hertel 1991]; Pb2+ [Hertel 1991]; PCMB [Hertel 1991]; Zn2+ (strong) [Hertel 1991]
KM in Ruta graveolens: 0.5 mM for chorismate (enzyme form CM2) [Hertel 1991]; 1.1 mM for chorismate (enzyme CM1) [Hertel 1991]
Source tissue in Ruta graveolens: cell suspension culture [Hertel 1991]
Molecular weight in Ruta graveolens: 45000 Da (enzyme form CM2, gel filtration) [Hertel 1991]; 56000 Da (enzyme form CM1, gel filtration) [Hertel 1991]
pH optimum in Ruta graveolens: 6-10 (enzyme form CM2) [Hertel 1991]; 7.8 (enzyme form CM1) [Hertel 1991]
Temperature optimum in Ruta graveolens: 35-37 °C (enzyme form CM1) [Hertel 1991]; 56 °C (enzyme form CM2) [Hertel 1991]
Thermal stability in Ruta graveolens: 45 °C (5 min, enzyme form CM1, 50% loss of activity) [Hertel 1991]; 50-60 °C (5 min, enzyme form CM2, stable) [Hertel 1991]
Storage in Ruta graveolens: -20°C, enzyme form CM1 and CM2 are stable [Hertel 1991]
Purification in Ruta graveolens: partial [Hertel 1991]

Protein in Aspergillus nidulans: aroC (Q9Y7B2) [Krappmann 1999]
Natural substrates and products in Aspergillus nidulans: Chorismate -> Prephenate (enzyme of the first branch point of aromatic amino acid biosynthesis) [Krappmann 1999]
Substrates and products in Aspergillus nidulans: Chorismate -> Prephenate [Krappmann 1999]
Activators (+) in Aspergillus nidulans: tryptophan (0.005 mM, heterotrophic activator) [Krappmann 1999]
Inhibitors (-) in Aspergillus nidulans: chorismate [Krappmann 1999]; tyrosine (0.05 mM, heterotrophic feedback-inhibitor) [Krappmann 1999]
Ki in Aspergillus nidulans: 0.0028 mM for chorismate (30°C, pH 7.6, in presence of 0.005 mM tyrosine) [Krappmann 1999]
kcat in Aspergillus nidulans: 82 s-1 for chorismate (30°C, pH 7.6) [Krappmann 1999]; 92 s-1 for chorismate (30°C, pH 7.6, in presence of 0.005 mM tryptophan) [Krappmann 1999]
Specific activity in Aspergillus nidulans: 8400 µmol/min/mg (0.1 mM tyrosine, wild-type) [Krappmann 1999]; 13400 µmol/min/mg (0.1 mM tyrosine, mutant D233I) [Krappmann 1999]; 22000 µmol/min/mg (0.1 mM tyrosine, mutant D233T) [Krappmann 1999]; 30300 µmol/min/mg (unliganded, mutant D233I) [Krappmann 1999]; 32500 µmol/min/mg (unliganded, wild-type) [Krappmann 1999]; 41300 µmol/min/mg (unliganded, mutant D233T) [Krappmann 1999]; 63000 µmol/min/mg (0.5 mM tryptophan, mutant D233I) [Krappmann 1999]; 64300 µmol/min/mg (0.5 mM tryptophan, mutant D233T) [Krappmann 1999]; 88500 µmol/min/mg (0.5 mM tryptophan, wild-type) [Krappmann 1999]
Variants in Aspergillus nidulans: D233I (little reduced regulatory range through tyrosine and tryptophan than wild-type enzyme) [Krappmann 1999]; D233T (strong reduced regulatory range through tyrosine and tryptophan than wild-type enzyme) [Krappmann 1999]
Subunits in Aspergillus nidulans: homodimer (alpha2, 2 * 30000, calculated from amino acid sequence, homology modeling, electron microscopy) [Krappmann 1999]
Molecular weight in Aspergillus nidulans: 30000 Da (alpha2, 2 * 30000, calculated from amino acid sequence, homology modeling, electron microscopy) [Krappmann 1999]; 62200 Da (gel filtration) [Krappmann 1999]; 65000 Da (PAGE) [Krappmann 1999]
pH optimum in Aspergillus nidulans: 5.4 (catalytic maximum in presence of tyrosine) [Krappmann 1999]; 7.1 (catalytic maximum in presence of tryptophan) [Krappmann 1999]
pI in Aspergillus nidulans: 4.7-4.8 (isoelectric focusing, pH-gradient 3.5-9.5) [Krappmann 1999]
Cloning in Aspergillus nidulans: overexpression in a Saccharomyces cerevisiae aro7DELTA mutant strain [Krappmann 1999]
Names used in Aspergillus nidulans: chorismate mutase [Krappmann 1999]

Protein in Physcomitrium patens: LOC112290792 (A0A2K1JMA3), PHYPA_004869 (A9S498) [Kroll 2017]
Natural substrates and products in Physcomitrium patens: Chorismate -> Prephenate [Kroll 2017]
Substrates and products in Physcomitrium patens: Chorismate -> Prephenate (interactions with charged residues in the active site distort chorismate into a reactive transition state that leads to prephenate) [Kroll 2017]
Activators (+) in Physcomitrium patens: histidine (is a positive effector for the enzyme) [Kroll 2017]; tryptophan (is a positive effector for the enzyme) [Kroll 2017]; tryptophan (is a positive effector for the enzyme, identification of the allosteric effector site and the structural differences between the R- (more active) and T-state (less active) forms of plant chorismate mutase) [Kroll 2017]
Inhibitors (-) in Physcomitrium patens: tyrosine (is a negative effector for the enzyme; is a negative effector for the enzyme) [Kroll 2017]
KM in Physcomitrium patens: Michaelis-Menten steady-state kinetics [Kroll 2017]; 2.33 mM for chorismate (pH 8.0, temperature not specified in the publication, recombinant enzyme) [Kroll 2017]; 2.39 mM for chorismate (pH 8.0, temperature not specified in the publication, recombinant enzyme) [Kroll 2017]
kcat in Physcomitrium patens: 19.5 s-1 for chorismate (pH 8.0, temperature not specified in the publication, recombinant enzyme) [Kroll 2017]; 20.7 s-1 for chorismate (pH 8.0, temperature not specified in the publication, recombinant enzyme) [Kroll 2017]
kcat/KM in Physcomitrium patens: 8.34 mM-1 s-1 for chorismate (pH 8.0, temperature not specified in the publication, recombinant enzyme) [Kroll 2017]; 8.66 mM-1 s-1 for chorismate (pH 8.0, temperature not specified in the publication, recombinant enzyme) [Kroll 2017]
Specific activity in Physcomitrium patens: enzyme activity in presence of amino acid effectors, overview [Kroll 2017]
Function in Physcomitrium patens: evolution (evolution of allosteric regulation in plant chorismate mutases, overview) [Kroll 2017]; metabolism (anthranilate synthase competes with chorismate mutase for chorismate for the tryptophan biosynthetic pathway. The two enzymes of this branch point are reciprocally regulated by feedback activation and/or inhibition in higher plants. For example, tryptophan inhibits anthranilate synthase and activates chorismate mutase to avoid buildup of the amino acid) [Kroll 2017]; isozyme PpCM1 structure-function analysis, structure comparisons, active site and allosteric effector sites of PpCM1, targeted sequence alignment of allosteric effector site residues of the chorismate mutases, overview [Kroll 2017]; structure comparisons and targeted sequence alignment of allosteric effector site residues of the chorismate mutases, overview [Kroll 2017]; physiological function (chorismate lies at the metabolic branch point of aromatic amino acid biosynthesis, where chorismate mutase catalyzes the pericyclic Claisen re-arrangement of chorismate into prephenate in the first committed step of phenylalanine and tyrosine biosynthesis. Allosteric regulation of plant enzymes, overview) [Kroll 2017]
Localisation in Physcomitrium patens: chloroplast (identification of a chloroplast transit peptide) [Kroll 2017]
Subunits in Physcomitrium patens: homodimer (2 * 28000-30000, recombinant detagged enzyme, SDS-PAGE) [Kroll 2017]
Molecular weight in Physcomitrium patens: 60000 Da (about, recombinant detagged enzyme, gel filtration) [Kroll 2017]
pH optimum in Physcomitrium patens: 8 (assay at) [Kroll 2017]
Crystal structure in Physcomitrium patens: purified recombinant detagged isozyme PpCM1 in complex with tryptophan, hanging drop vapor diffusion method, mixing of 0.001 ml of 6 mg/ml proteinin 25 mM HEPES, pH 7.5, and 100 mM NaCl with 0.001 ml of reservoir solution containing 10% w/v PEG 4000, 20% v/v 2-propanol, and 100 mM HEPES, pH 7.5, at 4°C, X-ray diffraction structure determination and analysis at 2.0 A resolution, molecular replacement using Arabidopsis thaliana isozyme AtCM1 in complex with tyrosine structure (PDB ID 4PPU) as search model, modeling [Kroll 2017]
Cloning in Physcomitrium patens: sequence comparisons, recombinant expression of codon-optimized N-terminally His6-tagged enzyme in Escherichia coli strain Rosetta II (DE3) [Kroll 2017]
Purification in Physcomitrium patens: recombinant His6-tagged enzyme from Escherichia coli strain Rosetta II (DE3) by nickel affinity chromatography, tag cleavage with thrombin, dialysis, another step of nickel affinity chromatography, dialysis, and gel filtration [Kroll 2017]
Names used in Physcomitrium patens: PpCM1 [Kroll 2017]; PpCM2 [Kroll 2017]

Protein in Thermus thermophilus: aroH (Q84FH6) [Helmstaedt 2004]; studied in [Zhang 2005b, Zhang 2006]
Reaction and mechanism in Thermus thermophilus: Chorismate = prephenate (Three active sites are formed in the interstices between three subunits. Each active site is composed of the residues of two adjacent subunits. The two Arg hold the chorismate. Crucial distance between Arg6 and Arg63* controls the conformation of the chorismate. The residues in the close vicinity to the chorismate substrate are Arg6, Glu77, Arg89, Tyr 107, Leu114, and Arg115 from one subunit and Phe57*, Ala59*, Arg63*, Leu72*, and Leu73* from the other subunit. The family of the chorismate mutase enzymes shares a common E.S active site) [Zhang 2006]
Natural substrates and products in Thermus thermophilus: Chorismate -> Prephenate (biosynthesis of aromatic amino acids) [Helmstaedt 2004]; Chorismate -> Prephenate [Zhang 2005b, Zhang 2006]
Substrates and products in Thermus thermophilus: Chorismate -> Prephenate [Helmstaedt 2004]
Inhibitors (-) in Thermus thermophilus: tyrosine (competitive inhibition, 0.5 M tyrosine leads to 40% inhibition) [Helmstaedt 2004]
Ki in Thermus thermophilus: 0.034 mM for tyrosine (70°C, pH 7.6) [Helmstaedt 2004]
KM in Thermus thermophilus: 0.29 mM for chorismate (70°C, pH 7.6) [Helmstaedt 2004]
kcat in Thermus thermophilus: 52 s-1 for chorismate (70°C, pH 7.6) [Helmstaedt 2004]
Specific activity in Thermus thermophilus: 25 µmol/min/mg (after affinity chromatography) [Helmstaedt 2004]
Subunits in Thermus thermophilus: trimer (alpha3, 3 * 15800, SDS-PAGE) [Helmstaedt 2004]; trimer (crystal structure) [Zhang 2005b]; trimer (constisting of three pseudo-alpha/beta barrels) [Zhang 2006]
Molecular weight in Thermus thermophilus: 15800 Da (alpha3, 3 * 15800, SDS-PAGE) [Helmstaedt 2004]; 47590 Da (gel filtration) [Helmstaedt 2004]
Temperature optimum in Thermus thermophilus: The average structures of the thermophilic E.S complex at three different temperatures are obtained from the MD simulations. A snapshot of the most important features of the active site of the TtCM E.S complex at 70°C is shown. At this temperature the Boltzmann distribution is primarily composed of reactive conformers - near attack conformers (NACs). The effects of the different temperatures on the distances in the structure are shown. The distances between electrostatic and hydrophobic pairs decrease as temperature decreases [Zhang 2006]; 70 °C (As the temperature is lowered, distances of electrostatic and hydrophobic interactions decrease. The distance between Glu77-COOH and the hydroxyl oxygen decreases from the optimum) [Zhang 2006]
Temperature range in Thermus thermophilus: 25-70 °C (studies that elucidate the dependence of the E-S active site on temperatures 25, 60 and 70°C) [Zhang 2006]
Thermal stability in Thermus thermophilus: 30 °C (half-life of 61.7 min) [Helmstaedt 2004]; 50 °C (half-life of 42.7 min) [Helmstaedt 2004]; 70 °C (half-life of 8.1 min) [Helmstaedt 2004]; 80 °C (half-life of 6.5 min) [Helmstaedt 2004]; 100 °C (half-life of 1.4 min) [Helmstaedt 2004]
Crystal structure in Thermus thermophilus: The corresponding positional fluctuations from the MD simulation are in good agreement with those obtained by X-ray crystallography [Zhang 2006]
Cloning in Thermus thermophilus: expression in Escherichia coli with a His-tag [Helmstaedt 2004]
Names used in Thermus thermophilus: chorismate mutase [Helmstaedt 2004, Zhang 2005b, Zhang 2006]; TtCM [Helmstaedt 2004, Zhang 2005b, Zhang 2006]

Protein in Amborella trichopoda: AMTR_s00065p00207880 (U5D896), AMTR_s00058p00113540 (W1PFX5) [Kroll 2017]
Natural substrates and products in Amborella trichopoda: Chorismate -> Prephenate [Kroll 2017]
Substrates and products in Amborella trichopoda: Chorismate -> Prephenate (interactions with charged residues in the active site distort chorismate into a reactive transition state that leads to prephenate) [Kroll 2017]
Activators (+) in Amborella trichopoda: histidine (is a positive effector for the enzyme) [Kroll 2017]; tryptophan (is a positive effector for the enzyme) [Kroll 2017]
Inhibitors (-) in Amborella trichopoda: tyrosine (is a negative effector for the enzyme; is a negative effector for the enzyme) [Kroll 2017]
KM in Amborella trichopoda: Michaelis-Menten steady-state kinetics [Kroll 2017]; 3.19 mM for chorismate (pH 8.0, temperature not specified in the publication, recombinant enzyme) [Kroll 2017]; 6.79 mM for chorismate (pH 8.0, temperature not specified in the publication, recombinant enzyme) [Kroll 2017]
kcat in Amborella trichopoda: 15 s-1 for chorismate (pH 8.0, temperature not specified in the publication, recombinant enzyme) [Kroll 2017]; 22.8 s-1 for chorismate (pH 8.0, temperature not specified in the publication, recombinant enzyme) [Kroll 2017]
kcat/KM in Amborella trichopoda: 3.36 mM-1 s-1 for chorismate (pH 8.0, temperature not specified in the publication, recombinant enzyme) [Kroll 2017]; 4.7 mM-1 s-1 for chorismate (pH 8.0, temperature not specified in the publication, recombinant enzyme) [Kroll 2017]
Specific activity in Amborella trichopoda: enzyme activity in presence of amino acid effectors, overview [Kroll 2017]
Function in Amborella trichopoda: evolution (evolution of allosteric regulation in plant chorismate mutases, overview) [Kroll 2017]; metabolism (anthranilate synthase competes with chorismate mutase for chorismate for the tryptophan biosynthetic pathway. The two enzymes of this branch point are reciprocally regulated by feedback activation and/or inhibition in higher plants. For example, tryptophan inhibits anthranilate synthase and activates chorismate mutase to avoid build up of the amino acid) [Kroll 2017]; structure comparisons and targeted sequence alignment of allosteric effector site residues of the chorismate mutases, overview [Kroll 2017]; physiological function (chorismate lies at the metabolic branch point of aromatic amino acid biosynthesis, where chorismate mutase catalyzes the pericyclic Claisen rearrangement of chorismate into prephenate in the first committed step of phenylalanine and tyrosine biosynthesis. Allosteric regulation of plant enzymes, overview) [Kroll 2017]
Expression in Amborella trichopoda: down-regulated (the isozyme AtmCM2 is downregulated by phenylalanine) [Kroll 2017]
Localisation in Amborella trichopoda: chloroplast (identification of a chloroplast transit peptide) [Kroll 2017]
Subunits in Amborella trichopoda: homodimer (2 * 28000-30000, recombinant detagged enzyme, SDS-PAGE) [Kroll 2017]
Molecular weight in Amborella trichopoda: 60000 Da (about, recombinant detagged enzyme, gel filtration) [Kroll 2017]
pH optimum in Amborella trichopoda: 8 (assay at) [Kroll 2017]
Cloning in Amborella trichopoda: sequence comparisons, recombinant expression of codon-optimized N-terminally His6-tagged enzyme in Escherichia coli strain Rosetta II (DE3) [Kroll 2017]
Purification in Amborella trichopoda: recombinant His6-tagged enzyme from Escherichia coli strain Rosetta II (DE3) by nickel affinity chromatography, tag cleavage with thrombin, dialysis, another step of nickel affinity chromatography, dialysis, and gel filtration [Kroll 2017]
Names used in Amborella trichopoda: AmtCM1 [Kroll 2017]; AmtCM2 [Kroll 2017]

Protein in Kitasatospora aureofaciens: studied in [Görisch 1973, Görisch 1987]; tue 24 [Görisch 1974, Hoare 1982]
Substrates and products in Kitasatospora aureofaciens: Chorismate -> Prephenate [Görisch 1973, Görisch 1974, Görisch 1987]; Chorismate -> Prephenate ((-)-chorismate. No activity with (+)-chorismate) [Hoare 1982]
Activators (+) in Kitasatospora aureofaciens: L-Trp (no effect) [Görisch 1974, Görisch 1987]
Inhibitors (-) in Kitasatospora aureofaciens: L-Tyr (no inhibition) [Görisch 1987]
KM in Kitasatospora aureofaciens: 0.53 mM for chorismate [Görisch 1973]; 0.52 mM for chorismate [Görisch 1974, Görisch 1987]
Specific activity in Kitasatospora aureofaciens: 121 µmol/min/mg [Görisch 1974]; 300 µmol/min/mg [Görisch 1987]
Subunits in Kitasatospora aureofaciens: x * 14500, at least 3 subunits not linked together by disulfide bridges, SDS-PAGE [Görisch 1974, Görisch 1987]
Molecular weight in Kitasatospora aureofaciens: 50000 Da (sucrose density gradient centrifugation) [Görisch 1973]; 14500 Da (x * 14500, at least 3 subunits not linked together by disulfide bridges, SDS-PAGE) [Görisch 1974, Görisch 1987]; 51000 Da (sucrose density gradient centrifugation) [Görisch 1974, Görisch 1987]; 63000 Da (gel filtration) [Görisch 1974, Görisch 1987]
pH optimum in Kitasatospora aureofaciens: 7-8 [Görisch 1973, Görisch 1987]; 7-8.2 [Görisch 1974]
Thermal stability in Kitasatospora aureofaciens: 60 °C (reversible heat inactivation above) [Görisch 1973, Görisch 1987]; 100 °C (15 min, activity can be restored) [Görisch 1973]
Stability in Kitasatospora aureofaciens: chorismate mutase irreversibly immobilized by n-decylamine-substituted agarose allows repeated quantitative conversion of chorismate to prephenate [Görisch 1987]
Storage in Kitasatospora aureofaciens: 4°C, stable for 1 month [Görisch 1974]; -25°C, in presence of PMSF, stable for at least 2 months [Görisch 1987]; 4°C, in presence of PMSF, stable for at least 1 month [Görisch 1987]
Renaturation in Kitasatospora aureofaciens: renaturation of heat-denatured enzyme [Görisch 1973, Görisch 1987]; enzyme can be inactivated in a boiling water bath and afterwards reactivated at 30 C to 100% of its original activity [Görisch 1974]

References:
[Görisch 1973] Görisch, H.; Lingens, F. Chorismate mutase from Streptomyces aureofaciens: a heat-stable enzyme (1973), J. Bacteriol., 114, 645-651.
[Görisch 1974] Görisch, H.; Lingens, F. Chorismate mutase from Streptomyces. Purification, properties, and subunit structure of the enzyme from Streptomyces aureofaciens Tu 24 (1974), Biochemistry, 13, 3790-3794.
[Hoare 1982] Hoare, J.H.; Berchtold, G.A. Chorismate mutase-catalyzed reaction of (+/-)-chorismic acid (1982), Biochem. Biophys. Res. Commun., 106, 660-662.
[Ball 1986] Ball, S.G.; Wickner, R.B.; Cottarel, G.; Schmaus, M.; Tirtiaux, C. Chorismate mutase-prephenate dehydratase from Escherichia coli (1986), Mol. Gen. Genet., 205, 326-330.
[Görisch 1987] Görisch, H. Chorismate mutase from Streptomyces aureofaciens (1987), Methods Enzymol., 142, 463-472.
[Hertel 1991] Hertel, S.C.; Hieke, M.; Gröger, D. Purification and characterization of chorismate mutase isoenzymes from Ruta graveolens (1991), Acta Biotechnol., 11, 39-48.
[Xue 1994a] Xue, Y.; Lipscomb, W.N.; Graf, R.; Schnappauf, G.; Braus, G. The crystal structure of allosteric chorismate mutase at 2.2-A resolution (1994), Proc. Natl. Acad. Sci. USA, 91, 10814-10818.
[Xue 1994b] Xue, Y.; Lipscomb, W.N. The crystallization and preliminary X-ray analysis of allosteric chorismate mutase (1994), J. Mol. Biol., 241, 273-274.
[Sträter 1997] Sträter, N.; Schnappauf, G.; Braus, G.; Lipscomb, W.N. Mechanisms of catalysis and allosteric regulation of yeast chorismate mutase from crystal structures (1997), Structure, 5, 1437-1452.
[Schnappauf 1998] Schnappauf, G.; Lipscomb, W.N.; Braus, G.H. Separation of inhibition and activation of the allosteric yeast chorismate mutase (1998), Proc. Natl. Acad. Sci. USA, 95, 2868-2873.
[Sträter 1996] Sträter, N.; Hakansson, K.; Schnappauf, G.; Braus, G.; Lipscomb, W.N. Crystal structure of the T state of allosteric yeast chorismate mutase and comparison with the R state (1996), Proc. Natl. Acad. Sci. USA, 93, 3330-3334.
[Helmstaedt 2004] Helmstaedt, K.; Heinrich, G.; Merkl, R.; Braus, G.H. Chorismate mutase of Thermus thermophilus is a monofunctional AroH class enzyme inhibited by tyrosine (2004), Arch. Microbiol., 181, 195-203.
[MacBeath 1998] MacBeath, G.; Kast, P.; Hilvert, D. A small, thermostable, and monofunctional chorismate mutase from the archaeon Methanococcus jannaschii (1998), Biochemistry, 37, 10062-10073.
[Krappmann 2000] Krappmann, S.; Pries, R.; Gellissen, G.; Hiller, M.; Braus, G.H. HARO7 encodes chorismate mutase of the methylotrophic yeast Hansenula polymorpha and is derepressed upon methanol utilization (2000), J. Bacteriol., 182, 4188-4197.
[Krappmann 1999] Krappmann, S.; Helmstaedt, K.; Gerstberger, T.; Eckert, S.; Hoffmann, B.; Hoppert, M.; Schnappauf, G.; Braus, G.H. The aroC gene of Aspergillus nidulans codes for a monofunctional, allosterically regulated chorismate mutase (1999), J. Biol. Chem., 274, 22275-22282.
[Kong 2006] Kong, Y.; Ma, J.; Karplus, M.; Lipscomb, W.N. The allosteric mechanism of yeast chorismate mutase: a dynamic analysis (2006), J. Mol. Biol., 356, 237-247.
[Zhang 2005b] Zhang, X.; Bruice, T.C. The proficiency of a thermophilic chorismate mutase enzyme is solely through an entropic advantage in the enzyme reaction (2005), Proc. Natl. Acad. Sci. USA, 102, 18356-18360.
[Zhang 2006] Zhang, X.; Bruice, T.C. Temperature dependence of the structure of the substrate and active site of the Thermus thermophilus chorismate mutase E x S complex (2006), Biochemistry, 45, 8562-8567.
[Woycechowsky 2008] Woycechowsky, K.J.; Choutko, A.; Vamvaca, K.; Hilvert, D. Relative tolerance of an enzymatic molten globule and its thermostable counterpart to point mutation (2008), Biochemistry, 47, 13489-13496.
[Vamvaca 2008] Vamvaca, K.; Jelesarov, I.; Hilvert, D. Kinetics and thermodynamics of ligand binding to a molten globular enzyme and its native counterpart (2008), J. Mol. Biol., 382, 971-977.
[Roca 2008] Roca, M.; Messer, B.; Hilvert, D.; Warshel, A. On the relationship between folding and chemical landscapes in enzyme catalysis (2008), Proc. Natl. Acad. Sci. USA, 105, 13877-13882.
[Mueller 2010] Mueller, M.M.; Kries, H.; Csuhai, E.; Kast, P.; Hilvert, D. Design, selection, and characterization of a split chorismate mutase (2010), Protein Sci., 19, 1000-1010.
[Kroll 2017] Kroll, K.; Holland, C.K.; Starks, C.M.; Jez, J.M. Evolution of allosteric regulation in chorismate mutases from early plants (2017), Biochem. J., 474, 3705-3717 .
[Winston 2022] Winston, D.S.; Gorman, S.D.; Boehr, D.D. Conformational transitions in yeast chorismate mutase important for allosteric regulation as identified by nuclear magnetic resonance spectroscopy (2022), J. Mol. Biol., 434, 167531.